MNXR179441: RXN-4224

Reaction: Delta24-25-sitosterol = sitosterol
Not balanced or not checked.
Compounds:
- Delta24-25-sitosterol (MNXM13307; metacycM:CPD-4142), C29H48O, charge 0, SMILES CCC(CC[C@@H](C)[C@H]1CC[C@H]2[C@@H]3CC=C4C[C@@H](O)CC[C@]4(C)[C@H]3CC[C@]12C)=C(C)C
- sitosterol (MNXM1371567; chebi:27693), C29H50O, charge 0, SMILES CC[C@H](CC[C@@H](C)[C@H]1CC[C@H]2[C@@H]3CC=C4C[C@@H](O)CC[C@]4(C)[C@H]3CC[C@]12C)C(C)C

The same reaction in each source database:
- ModelSEED rxn30822 (RXN-4224; reac_742): 2 H+ + delta24-25-sitosterol = Sitosterol
- ModelSEED rxn32980 (RXN-4224; rxn1139_r): 2 H+ + delta24-25-sitosterol = Sitosterol
